single-strand DNA-binding protein
KEGG ortholog K03111
Symbol: ssb

## Pathways
DNA replication (map03030)
Mismatch repair (map03430)
Homologous recombination (map03440)

## Diseases
Optic atrophy (H01020)

## Functional classification
KEGG Orthology (KO) > Brite Hierarchies > Protein families: genetic information processing > DNA replication proteins
KEGG Orthology (KO) > Brite Hierarchies > Protein families: genetic information processing > DNA repair and recombination proteins
KEGG Orthology (KO) > Brite Hierarchies > Protein families: genetic information processing > Mitochondrial biogenesis
DNA replication proteins > Prokaryotic type > DNA Replication Initiation Factors > Initiation factors (bacterial)
DNA repair and recombination proteins > Prokaryotic type > SSBR (single strand breaks repair) > MMR (mismatch excision repair) > Other MMR factors
DNA repair and recombination proteins > Prokaryotic type > TLS (translesion DNA synthesis) factors > Other SOS response factors
Mitochondrial biogenesis > Mitochondrial DNA transcription, translation, and replication factors > Mitochondrial DNA replication factors > Other Mitochondrial DNA replication factors

## Genes in model organisms
Homo sapiens (human): SSBP1
Mus musculus (house mouse): Ssbp1
Drosophila melanogaster (fruit fly): mtSSB
Arabidopsis thaliana (thale cress): AT3G18580
Escherichia coli K-12 MG1655: ssb
Bacillus subtilis subsp. subtilis 168: ssbB, ssbA
Rattus norvegicus (rat): Ssbp1
Danio rerio (zebrafish): ssbp1
Oryza sativa japonica (Japanese rice): 4326564
Mycobacterium tuberculosis H37Rv: ssb, Rv2478c
Pseudomonas aeruginosa PAO1: ssb
Synechocystis sp. PCC 6803: ssb

## Cross-references
COG: COG0629

## References
Zhou R et al. SSB functions as a sliding platform that migrates on DNA via reptation. Cell 146:222-32 (2011) doi:10.1016/j.cell.2011.06.036
